Candidate Homo sapiens genes, from OCR of the figure and alias matching: VIM, CD44, SOX2, CD70, CD27

Caption: Pathogenic CD70-CD27 signaling in cancer. In hematological malignancies, CD70-CD27 signaling activates canonical Wnt, JAK/STAT, Hedgehog, and TGF-β pathways, which maintain cellular stemness and an immature phenotype. CD27 crosslinking via protein kinase C or β-catenin-dependent mechanisms, along with CD70 reverse signaling, drives malignant cell proliferation. This axis sustains survival through synergistic regulation of MEK pathway kinases and transcription factor AP-1, coupled with β-catenin-dependent Wnt pathway activation. Within solid tumors, CD70 signaling fosters cancer stem cell characteristics and epithelial-mesenchymal transition by upregulating EMT-associated transcriptional regulators such as SOX2, CD44, Vimentin, Snail, Slug, and β-catenin while concurrently activating MAPK signaling and inducing RhoE overexpression. Hypoxia emerges as a critical modulator of CD70 expression, directly influencing tumor stemness, migration, and invasive potential
Paper: CD70 as a target in cancer immunotherapy: advances, challenges, and future directions. Ruchen Wu, et al. Front Oncol. 2025;15(NA). PMC12394045, F2
Pathway figure: Pathogenic CD70-CD27 signaling in cancer
